superpathway of melatonin degradation

Source: MetaCyc pathway diagram

Processes:
1. melatonin + H2O => H+ + 5-methoxytryptamine + acetate
   catalysed by: melatonin deacetylase (inhibited by melatonin, eserine, N-acetyl-serotonin, 5-methoxytryptamine)
2. H+ + 5-methoxytryptamine + H2O + O2 => hydrogen peroxide + ammonium + 5-methoxyindoleacetaldehyde
   catalysed by: monoamine oxidase A (inhibited by clorgyline)
3. A(H2) + 5-methoxyindoleacetaldehyde => 5-methoxytryptophol + A
4. H2O + A + 5-methoxyindoleacetaldehyde => A(H2) + 5-methoxyindole acetate
5. melatonin + O2 + a reduced [NADPH-hemoprotein reductase] => N-acetyl-serotonin + an oxidized [NADPH-hemoprotein reductase] + H2O + formaldehyde
   catalysed by: cytochrome P450 2C19
6. UDP-α-D-glucuronate + N-acetyl-serotonin => UDP + N-acetyl-serotonin glucuronide + H+
7. melatonin + 2 hydrogen peroxide => N1-acetyl-N2-formyl-5-methoxykynuramine + 2 H2O
   catalysed by: myeloperoxidase (myeloperoxidase light chain, myeloperoxidase heavy chain)
8. H2O + N1-acetyl-N2-formyl-5-methoxykynuramine => N-acetyl-5-methoxykynurenamine + H+ + formate
   catalysed by: N1-acetyl-N2-formyl-5-methoxykynuramine formamidase
9. N-acetyl-serotonin + PAPS => N-acetyl-serotonin sulfate + 3',5'-ADP + H+
   catalysed by: ST1A2
10. O2 + melatonin + a reduced [NADPH-hemoprotein reductase] => an oxidized [NADPH-hemoprotein reductase] + 6-hydroxymelatonin + H2O
   catalysed by: CYPIA2 [endoplasmic reticulum membrane]; CYPIB1
11. PAPS + 6-hydroxymelatonin => 6-sulfatoxymelatonin + H+ + 3',5'-ADP
   catalysed by: ST1A2

Identifier: PWY-6402
